Rhodopsin-delta (Rhodopsin-delta (Nonolfactory) GPCRs)
Signalling relations curated in SPIKE. Organism: Homo sapiens.

- Family with members: HCAR1, GPR82, CYSLTR2, GPR183, F2RL3, PTAFR, GPR174, MRGPRX2, GPER1, MRGPRX4, MRGPRX3, GPR35, CYSLTR1, GPR4, RXFP1, GPR132, QRFPR, P2RY2, GPR161, P2RY12, P2RY4, P2RY1, SUCNR1, P2RY11, P2RY6, GPR171, RGR, GPR101, HCAR2, HCAR3, RXFP2, F2RL1, F2R, LGR4, LGR6, MRGPRX1, P2RY14, GPR68, GPR55, MRGPRF, GPR87, C3AR1, F2RL2, TRHR, P2RY10, GPR65, FSHR, MAS1L, LPAR4, LHCGR, TSHR, LGR5, GPR18, GPR17, P2RY13
- Member of: Rhodopsin (family)